Organism: Homo sapiens
Source: DisGeNet, disease

Members (13):
ABCC2, AR, BRD4, CRH, HR, MTHFR, PARP1, SRD5A2, SUPV3L1, TNFRSF10A, VDR, ZDHHC13, ZFP36

Category: Alopecia, Male Pattern